Organism: Thermomicrobium roseum (strain ATCC 27502 / DSM 5159 / P-2)

Sub-pathway: L-valine from pyruvate
Step 2 of 4: Ketol-acid reductoisomerase (NADP(+)), gene ilvC (trd_0625), UniProt B9KYS1, EC 1.1.1.86
  (2R)-2,3-dihydroxy-3-methylbutanoate + NADP(+) = (2S)-2-acetolactate + NADPH + H(+) [RHEA:22068]
  (2R,3R)-2,3-dihydroxy-3-methylpentanoate + NADP(+) = (S)-2-ethyl-2-hydroxy-3-oxobutanoate + NADPH + H(+) [RHEA:13493]
  Cofactors: Mg(2+)
  Evidence for the pathway: by sequence model

Pathway: L-valine biosynthesis (amino-acid biosynthesis) in Thermomicrobium roseum (strain ATCC 27502 / DSM 5159 / P-2).
